poly(3-O-β-D-glucopyranosyl-N-acetylgalactosamine 1-phosphate) wall teichoic acid biosynthesis

Organisms with evidence: Bacillus subtilis subsp. subtilis str. 168, Escherichia coli str. K-12 substr. MG1655, Staphylococcus aureus, Bacillus spizizenii str. W23, Escherichia coli
Source: MetaCyc
The source copy stores no step order; order and directions below are inferred from shared metabolites.

Identifier: PWY-7819
Synonyms: poly(3-O-β-D-glucopyranosyl-N-acetylgalactosamine 1-phosphate) wall teichoic acid biosynthesis; minor teichoic acid biosynthesis; GlcGalNAc-1P teichoic acid biosynthesis
Pathway class: Teichoic Acid Biosynthesis
Expected taxonomic range: Bacillota
Key reactions: poly(glucosyl N-acetylgalactosamine 1-phosphate) N-acetylgalactosamine 1-phosphate transferase; poly(glucosyl N-acetylgalactosamine 1-phosphate) glucosyltransferase

Reactions in order:
1. a polyisoprenyl-minor wall teichoic acid (B. subtilis 168) + ATP + H2O => a polyisoprenyl-minor wall teichoic acid (B. subtilis 168) [out] + ADP + phosphate + H+ (EC 7.5.2.4; TRANS-RXN-321)
   enzyme: poly(3-O-beta-D-glucopyranosyl-N-acetylgalactosamine 1-phosphate) teichoic acid transporter, gene not recorded
2. a polyisoprenyl-minor wall teichoic acid (B. subtilis 168) + ditrans,octacis-undecaprenyldiphospho-[(N-acetyl-β-D-glucosaminyl)-(1,4)-]-N-acetyl-α-D-muramoyl-L-alanyl-γ-D-glutamyl-meso-2,6-diaminopimeloyl-D-alanyl-D-alanine + H2O => a peptidoglycan-minor wall teichoic acid complex (B. subtilis 168) + di-trans,octa-cis-undecaprenyl phosphate + di-trans,octa-cis-undecaprenyl diphosphate + 2 H+ (EC 2.7.8.M1; RXN-18061)
   enzyme: polyisoprenyl-minor teichoic acid--peptidoglycan teichoic acid transferase [Bacillus subtilis], encoded by tagU (BSU35650), tagT (BSU35840), tagV (BSU35520); located in plasma membrane (sensu Gram-positive Bacteria)
3. UDP-N-acetyl-α-D-glucosamine + di-trans,octa-cis-undecaprenyl phosphate => N-acetyl-α-D-glucosaminyldiphospho-ditrans,octacis-undecaprenol + UMP (EC 2.7.8.33; GLCNACPTRANS-RXN)
   enzyme: UDP-N-acetylglucosamine—undecaprenyl-phosphate N-acetylglucosaminephosphotransferase [Bacillus subtilis], encoded by tagO (BSU35530); inhibited by a tunicamycin; located in plasma membrane (sensu Gram-positive Bacteria)
   enzyme: UDP-N-acetylglucosamine—undecaprenyl-phosphate N-acetylglucosaminephosphotransferase [Escherichia coli], encoded by rfe (b3784); cofactors: Mg2+; activated by CHAPS; inhibited by a tunicamycin; located in inner membrane (sensu Gram-negative Bacteria), cell wall (sensu Gram-negative Bacteria)
   enzyme: UDP-N-acetylglucosamine—undecaprenyl-phosphate N-acetylglucosaminephosphotransferase [Staphylococcus aureus], encoded by tarO (X5EH87); inhibited by a tunicamycin
   enzyme: undecaprenyl-phosphate N-acetylglucosaminyl 1-phosphate transferase [Bacillus subtilis], encoded by tarO (Q3V4K4); inhibited by a tunicamycin
   enzyme: UDP-N-acetylglucosamine—undecaprenyl-phosphate N-acetylglucosaminephosphotransferase, gene not recorded
   enzyme: UDP-N-acetylglucosamine-undecaprenyl-phosphate N-acetylglucosaminephosphotransferase [Escherichia coli], encoded by wecA
4. UDP-N-acetyl-α-D-glucosamine <=> UDP-N-acetyl-α-D-mannosamine (EC 5.1.3.14; UDPGLCNACEPIM-RXN)
   enzyme: UDP-N-acetylglucosamine 2-epimerase [Bacillus subtilis], encoded by mnaA (B7ZDM2)
   enzyme: UDP-N-acetyl glucosamine 2-epimerase [Staphylococcus aureus], encoded by mnaA (Q9REV4); inhibited by a tunicamycin
   enzyme: UDP-N-acetylglucosamine 2-epimerase [Escherichia coli], encoded by wecB (b3786); activated by UDP-N-acetyl-α-D-glucosamine; located in cytosol
   enzyme: UDP-N-acetylglucosamine 2-epimerase [Bacillus subtilis], encoded by mnaA (BSU35660); located in cytosol
5. UDP-N-acetyl-α-D-mannosamine + N-acetyl-α-D-glucosaminyldiphospho-ditrans,octacis-undecaprenol => ManNAc-GlcNAc-PP-undecaprenol + UDP + H+ (EC 2.4.1.187; TEICHOICSYN2-RXN)
   enzyme: N-acetylglucosaminyldiphosphoundecaprenol N-acetyl-β-D-mannosaminyltransferase [Staphylococcus aureus], encoded by tarA (SAOUHSC_00640)
   enzyme: UDP-N-acetylmannosamine transferase [Bacillus subtilis], encoded by tagA (BSU35750); located in cell wall (sensu Gram-positive Bacteria), extracellular space
   enzyme: N-acetylglucosaminyldiphosphoundecaprenol N-acetyl-β-D-mannosaminyltransferase [Bacillus subtilis], encoded by tarA (BSUW23_17555)
   follows step 3
6. sn-glycerol 3-phosphate + CTP + H+ => CDP-glycerol + diphosphate (EC 2.7.7.39; 2.7.7.39-RXN)
   enzyme: glycerol-3-phosphate cytidylyltransferase [Staphylococcus aureus], encoded by tarD (Q57197)
   enzyme: glycerol-3-phosphate cytidylyltransferase, gene not recorded
   enzyme: glycerol-3-phosphate cytidylyltransferase [Bacillus subtilis], encoded by tagD (BSU35740); activated by Co2+ (allosteric), Mg2+ (allosteric), Fe2+ (allosteric), Mn2+ (allosteric); inhibited by Cd2+, Zn2+, Cu2+, Sn2+, Hg2+; located in cytosol
   enzyme: glycerol-3-phosphate cytidylyltransferase [Bacillus subtilis], encoded by tarD
7. ManNAc-GlcNAc-PP-undecaprenol + CDP-glycerol => H+ + Gro-P-ManNAc-GlcNAc-PP-undecaprenol + CMP (EC 2.7.8.44; TEICHOICSYN3-RXN)
   enzyme: teichoic acid glycerol-phosphate primase [Bacillus subtilis], encoded by tagB (BSU35760); located in plasma membrane (sensu Gram-positive Bacteria)
   enzyme: teichoic acid glycerol-phosphate primase [Bacillus subtilis], encoded by tarB (BSUW23_17560)
   enzyme: teichoic acid glycerol-phosphate primase [Staphylococcus aureus], encoded by tarB (SAOUHSC_00643)
   follows step 5
8. UDP-N-acetyl-α-D-galactosamine + Gro-P-ManNAc-GlcNAc-PP-undecaprenol => GalNAc-P-Gro-P-ManNAc-GlcNAc-PP-undecaprenol + UMP + H+ (EC 2.4.1.-; RXN-18057)
   enzyme: poly(glucosyl N-acetylgalactosamine 1-phosphate) N-acetylgalactosamine 1-phosphate primase [Bacillus subtilis], encoded by ggaB (BSU35680); located in plasma membrane (sensu Gram-positive Bacteria)
9. UDP-α-D-glucose + GalNAc-P-Gro-P-ManNAc-GlcNAc-PP-undecaprenol => Glc-GalNAc-P-Gro-P-ManNAc-GlcNAc-PP-undecaprenol + UDP + H+ (EC 2.4.1.-; RXN-18058)
   enzyme: poly(glucosyl N-acetylgalactosamine 1-phosphate) glucosyltransferase [Bacillus subtilis], encoded by ggaA (BSU35690)
10. UDP-N-acetyl-α-D-galactosamine + Glc-GalNAc-P-Gro-P-ManNAc-GlcNAc-PP-undecaprenol => GalNAc-P-Glc-GalNAc-P-Gro-P-ManNAc-GlcNAc-PP-undecaprenol + UMP + H+ (EC 2.4.1.-; RXN-18059)
   enzyme: poly(glucosyl N-acetylgalactosamine 1-phosphate) N-acetylgalactosamine 1-phosphate transferase [Bacillus subtilis], encoded by ggaB (BSU35680); located in plasma membrane (sensu Gram-positive Bacteria)
11. UDP-α-D-glucose + GalNAc-P-Glc-GalNAc-P-Gro-P-ManNAc-GlcNAc-PP-undecaprenol => Glc-GalNAc-P-Glc-GalNAc-P-Gro-P-ManNAc-GlcNAc-PP-undecaprenol + UDP + H+ (EC 2.4.1.-; RXN-18060)
   enzyme: poly(glucosyl N-acetylgalactosamine 1-phosphate) glucosyltransferase [Bacillus subtilis], encoded by ggaA (BSU35690)

Genes (17): tagU, tagT, tagV, tagO, rfe, tarO, wecA, mnaA, wecB, tarA, tagA, tarD, tagD, tagB, tarB, ggaB, ggaA
